Lipopolysaccharide biosynthesis in Anaeromyxobacter dehalogenans (strain ATCC BAA-258 / DSM 21875 / 2CP-1)

Class: Bacterial outer membrane biogenesis

Member: 3-deoxy-manno-octulosonate cytidylyltransferase, gene kdsB (A2cp1_4328), UniProt B8JBN7, EC 2.7.7.38
  3-deoxy-alpha-D-manno-oct-2-ulosonate + CTP = CMP-3-deoxy-beta-D-manno-octulosonate + diphosphate [RHEA:23448]
  Location: Cytoplasm
  Evidence for the pathway: by sequence model
